Text mining of the figure suggests these Homo sapiens genes: MTOR, CDK6, CDK4

Caption: Mechanism of action of CDK4/6 inhibitors. Activation of upstream signaling pathways, such as MAPK, PI3K, and ER, regulate the progression of cell cycle by promoting the formation of complex cyclin D-CDK4/6, which selectively phosphorylates and inactivates pRb protein. Rb proteins limit the expression of many E2F target genes which are involved in cell cycle progression, DNA replication, and mitotic progression. CDK4/6 inhibitors (palbociclib, ribociclib, and abemaciclib) selectively inhibit the downstream CDK4/6-mediated phosphorylation of Rb, leading to cell cycle arrest in G0/G1 phase. Combination strategies are focused on dual blockade of CDK4/6 and upstream signaling, mainly mediated by ER, MAPK pathway and PI3K/AKT/mTOR pathway.
Paper: Targeting Cell Cycle in Breast Cancer: CDK4/6 Inhibitors. Michela Piezzo, et al. Int J Mol Sci. 2020 Sep;21(18):6479. PMC7554788, F1
Pathway figure: Action of CDK4/6 inhibitors
